# CEBPZ (CCAAT enhancer binding protein zeta)

Organism: Homo sapiens
Source: CollecTRI
Content: signed transcription factor to target gene interactions collected from curated and text-mined resources

Activated targets (4):
- CP (ceruloplasmin): NTNU curated; PMID 10933728
- FAS (Fas cell surface death receptor): NTNU curated; PMID 11530940
- APC (APC regulator of Wnt signaling pathway): TRRUST; PMID 15087381
- HSPA4 (heat shock protein family A (Hsp70) member 4): GOA; PMID 2247079

Repressed targets (2):
- COL11A1 (collagen type XI alpha 1 chain): DoRothEA-A, HTRI, TRRUST; PMID 12805369
- MLH1 (mutL homolog 1): DoRothEA-A, HTRI, TRRUST; PMID 11704838

Targets with no sign in the literature, counted as activated by default (13):
- ALOX12 (arachidonate 12-lipoxygenase, 12S type): ExTRI; PMID 20181616
- SOX9 (SRY-box transcription factor 9): DoRothEA-A, HTRI, NTNU curated, TRRUST; PMID 15908194
- ERVW-1 (endogenous retrovirus group W member 1, envelope): ExTRI; PMID 8918925
- COL1A2 (collagen type I alpha 2 chain): ExTRI, TRRUST; PMID 3733754, 8910550
- COL5A3 (collagen type V alpha 3 chain): NTNU curated; PMID 15316020
- GZMB (granzyme B): TRRUST; PMID 9857074
- THBS1 (thrombospondin 1): HTRI; PMID 18275041
- PDLIM7 (PDZ and LIM domain 7): NTNU curated; PMID 9420275
- IL3 (interleukin 3): ExTRI; PMID 8662845
- CYBB (cytochrome b-245 beta chain): ExTRI; PMID 1885602
- COL10A1 (collagen type X alpha 1 chain): ExTRI; PMID 19116917
- TP73 (tumor protein p73): ExTRI; PMID 12534345
- CDKN1A (cyclin dependent kinase inhibitor 1A): ExTRI, NTNU curated; PMID 12534345
